A compound

## Properties
- Formula: C7H13N3O2R2

## Reactions
- ATP + Biotin + this compound <=> AMP + Diphosphate + [Acetyl-CoA:carbon-dioxide ligase (ADP-forming)] (R04562, EC 6.3.4.15)

Name of this compound: Apo-[acetyl-CoA:carbon-dioxide ligase (ADP-forming)]
KEGG compound C04735
Also called: Apo-[acetyl-CoA carboxylase]

## Comment
- Generic compound in reaction hierarchy

## Cross-references
- PubChem: 7306
